Organism: Homo sapiens
Type: enzyme
EC: 2.3.2.27
Location: Nucleus
General function: Involved in protein binding
Specific function: E3 ubiquitin-protein ligase that mediates the ubiquitination of p53/TP53 in the late response to DNA damage, and acts as a positive regulator of p53/TP53 stability, thereby regulating the G1/S DNA damage checkpoint. May act by catalyzing the formation of short polyubiquitin chains on p53/TP53 that are not targeted to the proteasome. In response to ionizing radiation, interacts with MDM2 and enhances p53/TP53 ubiquitination, possibly by restricting MDM2 from extending polyubiquitin chains on ubiquitinated p53/TP53
Domains: zf-C3HC4 (PF00097), WD40 (PF00400)

Associated metabolites
Adenosine triphosphate; ADP

Gene Ontology
Function: protein binding; ion binding; cation binding; metal ion binding; binding; transition metal ion binding; zinc ion binding

References
PMID 14702039, PMID 15489334, PMID 17525332, PMID 15616553, PMID 20173098

Protein: E3 ubiquitin-protein ligase RFWD3 (gene RFWD3, UniProt Q6PCD5, HMDBP09485, locus 16q23.1); also called RING finger and WD repeat domain-containing protein 3, RING finger protein 201